Reaction catalysed:
- a 3beta-hydroxy-Delta(5)-steroid + NAD(+) = a 3-oxo-Delta(5)-steroid + NADH + H(+)
Rhea reactions: a 3beta-hydroxy-Delta(5)-steroid + NAD(+) = a 3-oxo-Delta(5)-steroid + NADH + H(+) (RHEA:24076); 3beta-hydroxyandrost-5-en-17-one + NAD(+) = androst-5-ene-3,17-dione + NADH + H(+) (RHEA:43932)
Pathways recorded on its proteins:
- Lipid metabolism; steroid biosynthesis (19)
- Steroid hormone biosynthesis (5)
- Steroid metabolism (5)
- Steroid hormone biosynthesis; dafachronic acid biosynthesis (1)

Swiss-Prot proteins (25 in 18 organisms):
- Bos taurus (Bovine): HSD3B (P14893)
- Caenorhabditis elegans: hsd-1 (Q9XWF0)
- Canis lupus familiaris (Dog) (Canis familiaris): HSD3B (Q5IFP1)
- Equus caballus (Horse): HSD3B (O46516)
- Fowlpox virus (strain NVSL) (FPV): FPV046 (Q67477)
- Homo sapiens (Human): HSD3B1 (P14060), HSD3B2 (P26439)
- Macaca mulatta (Rhesus macaque): HSD3B1 (P27365)
- Mesocricetus auratus (Golden hamster): HSD3B1 (Q60555), HSD3B2 (Q64421)
- Monkeypox virus (MPXV): OPG174 (A0A7H0DNE2)
- Mus musculus (Mouse): Hsd3b1 (P24815), Hsd3b2 (P26149), Hsd3b3 (P26150), Hsd3b6 (O35469)
- Mycobacterium tuberculosis (strain ATCC 25618 / H37Rv): Rv1106c (P9WQP7)
- Mycobacterium tuberculosis (strain CDC 1551 / Oshkosh): MT1137 (P9WQP6)
- Rattus norvegicus (Rat): Hsd3b1 (P22071), Hsd3b (P22072), Hsd3b6 (Q62878)
- Sus scrofa (Pig): HSD3B (Q9N119)
- Vaccinia virus (strain Ankara) (VACV): OPG174 (O57245)
- Vaccinia virus (strain Copenhagen) (VACV): OPG174 (P21097)
- Vaccinia virus (strain Western Reserve) (VACV) (Vaccinia virus (strain WR)): OPG174 (P26670)
- Variola virus (isolate Human/India/Ind3/1967) (VARV) (Smallpox virus): OPG174 (Q89187)

This is EC 1.1.1.145, 3beta-hydroxy-Delta(5)-steroid dehydrogenase.
Other names: 3beta-hydroxy-5-ene steroid dehydrogenase; progesterone reductase
Class: Oxidoreductases (EC 1.-.-.-) > Acting on the CH-OH group of donors (EC 1.1.-.-) > With NAD(+) or NADP(+) as acceptor (EC 1.1.1.-)
Comments:
- Acts on 3beta-hydroxyandrost-5-en-17-one to form androst-4-ene-3,17-dione and on 3beta-hydroxypregn-5-en-20-one to form progesterone.
